CDK8
Organism: Homo sapiens
Identifier: P49336
Protein name: Cyclin-dependent kinase 8

Regulation collected from pathway and interaction resources:
1. LTC4S (Leukotriene C4 synthase) activates CDK8 [SignaLink3; PMID 15546612, 23331499]
2. MAML1 (Mastermind-like protein 1) activates CDK8 [HPRD, SIGNOR; PMID 15546612]
3. Signalling regulators without a cited paper, each inhibits CDK8: GTF2H1 [Wang]
4. Signalling regulators without a cited paper, each activates CDK8: SMURF1, TRIM25 [Wang]
5. hsa-miR-107 targets the mRNA of CDK8 [miRTarBase; PMID 25163571]
6. hsa-miR-26b-5p targets the mRNA of CDK8 [miRTarBase; PMID 37205919]
7. hsa-miR-567 targets the mRNA of CDK8 [miRTarBase; PMID 33911969]
8. hsa-miR-592 targets the mRNA of CDK8 [miRTarBase; PMID 32945439]
9. Small molecules without a cited paper, each acts on CDK8: 216239 [CancerDrugsDB]
10. Binding partners, no direction known: CDK8 [HINT, NetPath; PMID 15328539, 22379099, 17000779]; MED1 [HINT, NetPath; PMID 18418385, 20098423, 26496610, 29568061, 32707033, 33961781, 17000779]; MED10 [HINT, SPIKE; PMID 15175163, 26496610, 29568061, 33961781, 17145710]; MED19 [HINT, SPIKE; PMID 15175163, 21729782, 29568061, 32707033, 33961781, 35271311, 17145710]; MED23 [HINT, NetPath; PMID 20098423, 29568061, 32707033, 33961781, 17000779]

Intercellular roles and location: intracellular, receptor
SIGNOR pathways: YAP/TAZ regulation
NetPath pathways: Hedgehog; Notch
SignaLink pathways: Notch